Curated chemical-gene interactions, Comparative Toxicogenomics Database
Organism: Homo sapiens

The compound results in increased expression of mRNA:
- ABCB1, CASP3, CASP8, CASP9 (PMID 23867903)
- AKR1B10, CPT1A, TXNIP, UGT1A1 (PMID 37793997)
- CYP1A1, CYP1B1 (PMID 28985473)
- EPO, HIF1A (PMID 21309574)

The compound results in decreased expression of mRNA:
- MATN3, PGC, SLC6A14, TAGLN, UTP14C (PMID 37793997)
- ABCC1, ABCC2, BCL2 (PMID 23867903)

The compound results in increased activity of protein:
- CASP3, CASP8, CASP9 (PMID 23867903)
- AHR (PMID 28985473)

The compound results in increased expression of protein:
- CCNB1, CCND1 (PMID 28414026)
- HIF1A (PMID 37348668)

The compound affects the activity of protein:
- ABCB1, ABCC1 (PMID 15796199)

The compound results in decreased activity of protein:
- CYP1A2, CYP2D6 (PMID 26278343)

The compound binds to protein:
- ESR1 (PMID 16773531)
- ESR2 (PMID 12224631)

The compound results in decreased expression of protein:
- TP53 (PMID 28414026)

Interactions in context:
- Acetylcysteine inhibits the reaction [the compound results in increased expression of ABCB1 mRNA] (PMID 23867903)
- the compound inhibits the reaction [Epirubicin results in increased expression of ABCB1 mRNA] (PMID 23867903)
- the compound promotes the reaction [Elacridar inhibits the reaction [ABCB1 protein results in decreased uptake of Rhodamine 123]] (PMID 34217736)
- Acetylcysteine inhibits the reaction [the compound results in decreased expression of ABCC1 mRNA] (PMID 23867903)
- the compound inhibits the reaction [Epirubicin results in increased expression of ABCC1 mRNA] (PMID 23867903)
- Acetylcysteine inhibits the reaction [the compound results in decreased expression of ABCC2 mRNA] (PMID 23867903)
- the compound inhibits the reaction [Epirubicin results in increased expression of ABCC2 mRNA] (PMID 23867903)
- Fulvestrant promotes the reaction [the compound results in increased activity of AHR protein] (PMID 28985473)
- the compound promotes the reaction [Hydrogen Peroxide results in increased phosphorylation of AKT1 protein] (PMID 34077701)
- Wortmannin inhibits the reaction [the compound promotes the reaction [Hydrogen Peroxide results in increased phosphorylation of AKT1 protein]] (PMID 34077701)
- the compound promotes the reaction [Epirubicin results in increased expression of BAX mRNA] (PMID 23867903)
- the compound inhibits the reaction [Hydrogen Peroxide results in decreased expression of BCL2 protein] (PMID 34077701)
- Acetylcysteine inhibits the reaction [the compound results in increased expression of CASP3 mRNA] (PMID 23867903)
- Epirubicin promotes the reaction [the compound results in increased activity of CASP3 protein] (PMID 23867903)
- Epirubicin promotes the reaction [the compound results in increased expression of CASP3 mRNA] (PMID 23867903)
- the compound inhibits the reaction [Hydrogen Peroxide results in increased cleavage of CASP3 protein] (PMID 34077701)
- the compound promotes the reaction [Epirubicin results in increased activity of CASP3 protein] (PMID 23867903)
- the compound promotes the reaction [Epirubicin results in increased expression of CASP3 mRNA] (PMID 23867903)
- the compound inhibits the reaction [Hydrogen Peroxide results in increased cleavage of CASP7 protein] (PMID 34077701)
- Acetylcysteine inhibits the reaction [the compound results in increased expression of CASP8 mRNA] (PMID 23867903)
- Epirubicin promotes the reaction [the compound results in increased activity of CASP8 protein] (PMID 23867903)
- Epirubicin promotes the reaction [the compound results in increased expression of CASP8 mRNA] (PMID 23867903)
- Acetylcysteine inhibits the reaction [the compound results in increased expression of CASP9 mRNA] (PMID 23867903)
- Epirubicin promotes the reaction [the compound results in increased activity of CASP9 protein] (PMID 23867903)
- Epirubicin promotes the reaction [the compound results in increased expression of CASP9 mRNA] (PMID 23867903)
- the compound promotes the reaction [Epirubicin results in increased activity of CASP9 protein] (PMID 23867903)
- the compound promotes the reaction [Epirubicin results in increased expression of CASP9 mRNA] (PMID 23867903)
- XI-006 inhibits the reaction [the compound results in increased expression of CCNB1 protein] (PMID 28414026)
- XI-006 inhibits the reaction [the compound results in increased expression of CCND1 protein] (PMID 28414026)
- the compound inhibits the reaction [CXCL8 protein results in increased phosphorylation of NFKBIA protein] (PMID 22387535)
- CYP1A1 protein results in decreased methylation of the compound (PMID 15479032)
- CYP1A1 protein results in increased hydroxylation of the compound (PMID 15479032)
- Fulvestrant promotes the reaction [the compound results in increased expression of CYP1A1 mRNA] (PMID 28985473)
- CYP1B1 protein results in decreased methylation of the compound (PMID 15479032)
- the compound binds to and results in increased activity of ESR1 protein (PMID 16076101, 9751507)
- the compound binds to and results in increased activity of ESR2 protein (PMID 16076101, 9751507)
- [the compound co-treated with Hydrogen Peroxide] results in increased expression of GCLM protein (PMID 34077701)
- the compound promotes the reaction [Hydrogen Peroxide results in increased expression of GCLM mRNA] (PMID 34077701)
- NFE2L2 protein affects the reaction [the compound promotes the reaction [Hydrogen Peroxide results in increased expression of GCLM mRNA]] (PMID 34077701)
- Wortmannin inhibits the reaction [the compound promotes the reaction [Hydrogen Peroxide results in increased expression of GCLM mRNA]] (PMID 34077701)
- the compound results in decreased degradation of and results in increased expression of HIF1A protein modified form (PMID 37348668)
- the compound results in increased expression of and results in decreased degradation of HIF1A protein (PMID 21309574)
- [the compound co-treated with Hydrogen Peroxide] results in increased expression of HMOX1 protein (PMID 34077701)
- the compound promotes the reaction [Hydrogen Peroxide results in increased expression of HMOX1 mRNA] (PMID 34077701)
- NFE2L2 protein affects the reaction [the compound promotes the reaction [Hydrogen Peroxide results in increased expression of HMOX1 mRNA]] (PMID 34077701)
- Wortmannin inhibits the reaction [the compound promotes the reaction [Hydrogen Peroxide results in increased expression of HMOX1 mRNA]] (PMID 34077701)
- the compound inhibits the reaction [Hydrogen Peroxide results in increased phosphorylation of MAPK1 protein] (PMID 34077701)
- the compound inhibits the reaction [Hydrogen Peroxide results in increased phosphorylation of MAPK3 protein] (PMID 34077701)
- the compound inhibits the reaction [Hydrogen Peroxide results in increased phosphorylation of MAPK8 protein] (PMID 34077701)
- [the compound co-treated with Hydrogen Peroxide] results in increased expression of NFE2L2 mRNA (PMID 34077701)
- the compound promotes the reaction [Hydrogen Peroxide affects the localization of NFE2L2 protein] (PMID 34077701)
- NFE2L2 protein affects the reaction [[the compound co-treated with Hydrogen Peroxide] results in increased expression of NQO1 mRNA] (PMID 34077701)
- NFE2L2 protein affects the reaction [[the compound co-treated with Hydrogen Peroxide] results in increased expression of TXNRD1 mRNA] (PMID 34077701)
- Wortmannin inhibits the reaction [the compound promotes the reaction [Hydrogen Peroxide affects the localization of NFE2L2 protein]] (PMID 34077701)
- [the compound co-treated with Hydrogen Peroxide] results in increased expression of NQO1 mRNA (PMID 34077701)
- [the compound co-treated with Hydrogen Peroxide] results in increased expression of NQO1 protein (PMID 34077701)
- Wortmannin inhibits the reaction [[the compound co-treated with Hydrogen Peroxide] results in increased expression of NQO1 mRNA] (PMID 34077701)
- XI-006 inhibits the reaction [the compound results in decreased expression of TP53 protein] (PMID 28414026)
- [the compound co-treated with Hydrogen Peroxide] results in increased expression of TXNRD1 mRNA (PMID 34077701)
- [the compound co-treated with Hydrogen Peroxide] results in increased expression of TXNRD1 protein (PMID 34077701)
- Wortmannin inhibits the reaction [[the compound co-treated with Hydrogen Peroxide] results in increased expression of TXNRD1 mRNA] (PMID 34077701)
- UGT1A1 protein results in increased glucuronidation of the compound (PMID 14557274)
- UGT1A10 protein results in increased glucuronidation of the compound (PMID 14557274)
- UGT1A7 protein results in increased glucuronidation of the compound (PMID 14557274)
- UGT1A8 protein results in increased glucuronidation of the compound (PMID 14557274)
- UGT1A9 protein results in increased glucuronidation of the compound (PMID 14557274)

Effects on cell and tissue processes:
- the compound inhibits the reaction [Hydrogen Peroxide results in decreased cellular metabolic process], in Neurons, Cell Line, Tumor (PMID 34077701)
- NFE2L2 protein affects the reaction [the compound inhibits the reaction [Hydrogen Peroxide results in decreased cellular metabolic process]], in Neurons, Cell Line, Tumor (PMID 34077701)
- Wortmannin inhibits the reaction [the compound inhibits the reaction [Hydrogen Peroxide results in decreased cellular metabolic process]], in Neurons, Cell Line, Tumor (PMID 34077701)
- the compound inhibits the reaction [Hydrogen Peroxide results in increased cysteine-type endopeptidase activity], in Neurons, Cell Line, Tumor (PMID 34077701)
- the compound results in increased estrogen catabolic process, in MCF-7 Cells (PMID 28985473)
- [the compound results in increased estrogen catabolic process] which results in increased chemical synthesis of 2-methoxyestrone, in MCF-7 Cells (PMID 28985473)
- [the compound results in increased estrogen catabolic process] which results in increased chemical synthesis of 4-hydroxyestrone-4-methyl ether, in MCF-7 Cells (PMID 28985473)
- the compound results in increased negative regulation of cell growth, in Hep G2 Cells (PMID 37793997)
- the compound inhibits the reaction [Cisplatin results in decreased positive regulation of mitotic cell cycle phase transition], in Kidney Tubules, Proximal, Cell Line (PMID 28414026)
- the compound inhibits the reaction [CXCL8 protein results in increased positive regulation of peptidyl-tyrosine autophosphorylation], in Jurkat Cells (PMID 22387535)
- the compound inhibits the reaction [[CXCL8 protein results in increased positive regulation of peptidyl-tyrosine autophosphorylation] which results in increased phosphorylation of LCK protein], in Jurkat Cells (PMID 22387535)
- the compound promotes the reaction [[Hydrogen Peroxide affects protein import into nucleus] which results in increased import of NFE2L2 protein], in Neurons, Cell Line, Tumor (PMID 34077701)
- Wortmannin inhibits the reaction [the compound promotes the reaction [[Hydrogen Peroxide affects protein import into nucleus] which results in increased import of NFE2L2 protein]], in Neurons, Cell Line, Tumor (PMID 34077701)
- the compound inhibits the reaction [[Hydrogen Peroxide affects reactive oxygen species metabolic process] which results in increased abundance of Reactive Oxygen Species], in Neurons, Cell Line, Tumor, Intracellular Space (PMID 34077701)
- NFE2L2 protein affects the reaction [the compound inhibits the reaction [[Hydrogen Peroxide affects reactive oxygen species metabolic process] which results in increased abundance of Reactive Oxygen Species]], in Neurons, Cell Line, Tumor, Intracellular Space (PMID 34077701)
- Wortmannin inhibits the reaction [the compound inhibits the reaction [[Hydrogen Peroxide affects reactive oxygen species metabolic process] which results in increased abundance of Reactive Oxygen Species]], in Neurons, Cell Line, Tumor, Intracellular Space (PMID 34077701)

Compound: formononetin (MeSH C007768)
